Pathway figure: Metabolomic and transcriptomic study to understand changes in metabolic and immune responses in steers under heat stress
Paper: Metabolomic and transcriptomic study to understand changes in metabolic and immune responses in steers under heat stress. Jun Sik Eom, et al. Anim Nutr. 2022 Dec;11:87-101. PMC9483736, F8
Text mining of the figure suggests these Homo sapiens genes: STAT3, MTOR, ERBB2, PLCG1, CXCL8, BIRC3, PLCE1, IL12RB2, CXCR1, CXCR2, TGFBR1, TNC, ACVRL1, TGFBR2
Text mining of the figure suggests these Mus musculus genes: Stat3, Mtor, Erbb2, Plcg1, Birc3, Plce1, Il12rb2, Cxcr1, Cxcr2, Tgfbr1, Tnc, Acvrl1, Tgfbr2

Caption: Integrated transcriptomics pathway diagrams from Jersey steer peripheral blood mononuclear cells in different temperature humidity index conditions. The hypoxia-inducible factor-1 (HIF-1) signaling pathway, NF-κB signaling pathway, phospholipase D signaling pathway, calcium signaling pathway and cytokine–cytokine receptor interaction of Jersey steers are presented with identified pathway associated genes. Red color indicates an association with an increase in high temperature period (HTP). Blue color indicates an association with a decrease in HTP. Gray color or uncolored indicate no statistical significance (n = 8).
